A KEGG ortholog group

Functional classification:
* KEGG Orthology (KO) > Brite Hierarchies > Protein families: genetic information processing > Transcription factors
* Transcription factors > Eukaryotic type > beta-Scaffold factors with minor groove contacts > HMG SOX

Name of this ortholog: HMG box transcription factor BBX
KEGG ortholog K21643
Symbol: BBX, HBP2

Genes in model organisms:
* Homo sapiens (human): BBX
* Mus musculus (house mouse): Bbx
* Drosophila melanogaster (fruit fly): bbx
* Rattus norvegicus (rat): Bbx
* Danio rerio (zebrafish): bbx

References:
* Sanchez-Diaz A et al. HBP2: a new mammalian protein that complements the fission yeast MBF transcription complex. Curr Genet 40:110-8 (2001) doi:10.1007/s002940100241
